EC 1.14.20.4: anthocyanidin synthase (BRENDA) (part 1 of 2)
Reaction: a (2R,3S,4S)-leucoanthocyanidin + 2-oxoglutarate + O2 = an anthocyanidin + succinate + CO2 + 2 H2O
Class: Oxidoreductases > Acting on paired donors, with incorporation or reduction of molecular oxygen > With 2-oxoglutarate as one donor, and the other dehydrogenated
Synonyms: anthocyanidin synthase, anthocyanin synthase, leucocyanidin dioxygenase, ANS, leucoanthocyanidin dioxygenase, LDOX, leucoanthocyanidin oxygenase, GbANS, MdANS, IbANS, anthocyanidine synthase, leucocyanidin oxygenase, leucocyanidin,2-oxoglutarate:oxygen oxidoreductase, RtLDOX, McANS-1, anthocyanidin synthase 1, FcANS1, McANS-2, ANS-1, ANS-2
MetaCyc pathways: anthocyanin biosynthesis; anthocyanin biosynthesis (delphinidin 3-O-glucoside); anthocyanin biosynthesis (pelargonidin 3-O-glucoside); flavonoid biosynthesis (in equisetum); flavonol biosynthesis; isoflavonoid biosynthesis II; luteolin biosynthesis; proanthocyanidins biosynthesis from flavanols; rutin biosynthesis
KEGG pathways: Biosynthesis of secondary metabolites; Flavonoid biosynthesis; Isoflavonoid biosynthesis

Protein in Arabidopsis thaliana: studied in [Wilmouth 2002, Turnbull 2001, Turnbull 2000, Turnbull 2004, Turnbull 2003]; wild-type and ldox/fls1-2 double mutant, lacking leucoanthocyanidin dioxygenase and functional flavonol synthase 1-2, EC 1.14.11.23 [Preuss 2009]; fls1, EC 1.14.11.23, null mutant [Stracke 2009]; LDOX (Q96323) [Welford 2005]
Reaction and mechanism in Arabidopsis thaliana: a (2R,3S,4S)-leucoanthocyanidin + 2-oxoglutarate + O2 = an anthocyanidin + succinate + CO2 + 2 H2O (mechanism) [Wilmouth 2002]
Natural substrates and products in Arabidopsis thaliana: 2R,3S,4S-cis-leucoanthocyanidin + 2-oxoglutarate + O2 -> cis- and trans-dihydroquercetins + succinate + CO2 + 2 H2O (catalyses the penultimate step in anthocyanin biosynthesis by oxidation of the 2R,3S,4S-cis-leucoanthocyanidins; product: both quercetin and dihydroquercetin are products with the distribution being dependent on the C-4 stereochemistry of the leucocyanidin substrates) [Turnbull 2003]
Substrates and products in Arabidopsis thaliana: leucocyanidin + 2-oxoglutarate + O2 => cis-dihydroquercetin + trans-dihydroquercetin + succinate + CO2 [Wilmouth 2002, Turnbull 2001]; leucocyanidin + 2-oxoglutarate + O2 => cis-dihydroquercetin + trans-dihydroquercetin + succinate + CO2 (more detail to stereochemistry) [Turnbull 2000]; (2R,3R)-trans-dihydroquercetin + 2-oxoglutarate + O2 -> quercetin + succinate + O2 [Turnbull 2004]; (2R,3S,4R)-trans-leucocyanidin + 2-oxoglutarate + O2 -> trans-dihydroquercetin + cis-dihydroquercetin + quercetin + succinate + CO2 [Turnbull 2004]; (2R,3S,4S)-cis-leucocyanidin + 2-oxoglutarate + O2 -> quercetin + succinate + CO2 [Turnbull 2004]; 2R,3S,4R-trans-leucocyanidin + 2-oxoglutarate + O2 -> 2R,3S-cis-dihydroquercetin + 2R,3R-trans-dihydroquercetin + cyanidin + quercetin (product: 55% 2R,3S-cis-dihydroquercetin + 11% 2R,3R-trans-dihydroquercetin + 4% cyanidin + 30% quercetin) [Turnbull 2003]; 2R,3S,4S-cis-leucocyanidin + 2-oxoglutarate + O2 -> 2R,3S-cis-dihydroquercetin + 2R,3R-trans-dihydroquercetin + cyanidin + quercetin (product: 10% 2R,3S-cis-dihydroquercetin + 2% 2R,3R-trans-dihydroquercetin + 3% cyanidin + 85% quercetin) [Turnbull 2003]; 2R-naringenin + 2-oxoglutarate + O2 -> apigenin + succinate + CO2 + 2 H2O [Welford 2005]; 2S-naringenin + 2-oxoglutarate + O2 -> apigenin + succinate + CO2 + 2 H2O [Welford 2005]; eriodictyol + 2-oxoglutarate + O2 -> dihydroquercetin + luteolin + succinate + CO2 + 2 H2O [Welford 2005]; naringenin + 2-oxoglutarate + O2 -> apigenin + 2R,3R-trans-dihydrokaempferol + succinate + CO2 + 2 H2O [Welford 2005]
Metals and ions in Arabidopsis thaliana: Fe2+ (contains) [Wilmouth 2002]
Function in Arabidopsis thaliana: physiological function (flavonol synthase activity, correspondending to EC 1.14.11.23, in case of mutants lacking the active flavonol synthase 1) [Preuss 2009]; physiological function (flavonol synthase-like side activity) [Stracke 2009]
Source tissue in Arabidopsis thaliana: seedling [Stracke 2009]
Variants in Arabidopsis thaliana: wild-type and ldox/fls1-2 double mutant, lacking leucoanthocyanidin dioxygenase and functional flavonol synthase 1-2, EC 1.14.11.23 [Preuss 2009]
Cloning in Arabidopsis thaliana: overexpression in Escherichia coli [Turnbull 2001]
Purification in Arabidopsis thaliana: of recombinant enzyme [Turnbull 2001]
Names used in Arabidopsis thaliana: anthocyanidin synthase [Wilmouth 2002, Turnbull 2004, Turnbull 2003, Preuss 2009]; ANS [Turnbull 2004, Turnbull 2003, Preuss 2009]; LDOX [Preuss 2009, Stracke 2009, Welford 2005]; leucoanthocyanidin dioxygenase [Preuss 2009, Welford 2005]

Protein in Ginkgo biloba: B2M0X8 (1 year old seedlings and 12 year old grafts) [Xu 2008]
Natural substrates and products in Ginkgo biloba: catalyzes the penultimate step in the biosynthesis of the anthocyanin class of flavonoids, from the colorless leucoanthocyanidins to the colored anthocyanidins [Xu 2008]; expression in abiotic stress responses. Up-regulated by all of the six tested abiotic stresses, UV-B, abscisic acid, sucrose, salicylic acid, cold and ethylene, consistent with the promoter region analysis of GbANS [Xu 2008]
Substrates and products in Ginkgo biloba: 3,4-cis-leucocyanidin + 2-oxoglutarate + O2 -> cyanidin + succinate + CO2 [Xu 2008]; dihydroquercetin + 2-oxoglutarate + O2 -> quercetin + succinate + CO2 [Xu 2008]; leucocyanidin + 2-oxoglutarate + O2 + H+ -> cyanidin + succinate + CO2 + 2 H2O [Xu 2008]
Source tissue in Ginkgo biloba: fruit (young and mature. Weakly expressed in young fruits, highest level of GbANS mRNA is observed in mature fruits) [Xu 2008]; leaf (young and mature. Weakly expressed in mature leaves) [Xu 2008]; GbANS transcripts are not detected in the stems and roots [Xu 2008]; plant ovule (moderate expression level) [Xu 2008]; seedling (and graft) [Xu 2008]; stamen (moderate expression level) [Xu 2008]
Molecular weight in Ginkgo biloba: 40000 Da (with a His-tag, Western Blot, SDS-PAGE) [Xu 2008]
pI in Ginkgo biloba: 5.52 [Xu 2008]
Cloning in Ginkgo biloba: expressed in Escherichia coli [Xu 2008]
Purification in Ginkgo biloba: affinity chromatography [Xu 2008]
Names used in Ginkgo biloba: ANS [Xu 2008]; anthocyanidin synthase [Xu 2008]; GbANS (bifunctional enzyme within the anthocyanidin and flavonol biosynthetic pathway) [Xu 2008]; leucoanthocyanidin oxygenase (2-oxoglutarate iron-dependent oxygenase) [Xu 2008]

Protein in Ipomoea batatas: studied in [Zhou 2009]
Natural substrates and products in Ipomoea batatas: additional information; comment, then products: catalyzes the penultimate step in the biosynthesis of anthocyanin. This reaction is responsible for the formation of the colored anthocyanidins from the colorless leucoanthocyanidins (not stated) [Zhou 2009]
Substrates and products in Ipomoea batatas: catalyzes the penultimate step in the biosynthesis of anthocyanin. This reaction is responsible for the formation of the colored anthocyanidins from the colorless leucoanthocyanidins; products: (not stated) [Zhou 2009]
Metals and ions in Ipomoea batatas: Fe2+ dependent on [Zhou 2009]
Source tissue in Ipomoea batatas: leaf lowest expression level [Zhou 2009]; root fibrous, thick, and storage roots. IbANS is expressed most abundantly during the formation of storage roots [Zhou 2009]; stem lowest expression level [Zhou 2009]
Variants in Ipomoea batatas: the IbANS expression profile in different sweet potato cultivars corresponded to the pattern of anthocyanin accumulation [Zhou 2009]
Subunits in Ipomoea batatas: x * 40450, calculated from sequence [Zhou 2009]
Molecular weight in Ipomoea batatas: 40450 calculated [Zhou 2009]
pI in Ipomoea batatas: calculated from sequence 5.27 [Zhou 2009]
Cloning in Ipomoea batatas: expressed in Escherichia coli strain DH5alpha [Zhou 2009]
Application in Ipomoea batatas: agriculture basis work for molecular directional breeding of sweet potato [Zhou 2009]
Names used in Ipomoea batatas: ANS 2-oxoglutarate (2OG) iron-dependent oxygenase [Zhou 2009]; anthocyanidin synthase [Zhou 2009]; IbANS [Zhou 2009]
Organism in Ipomoea batatas: Lam cultivar A5, A1, Yamakawamurasaki, and A3 and one of white-fleshed sweet potato cultivar Yubeibai [Zhou 2009]

Protein in Vitis vinifera: studied in [Wang 2010]
Function in Vitis vinifera: metabolism (anthocyanidin synthase is one of the key enzymes in the biosynthesis of both anthocyanins and proanthocyanidins in grapevine) [Wang 2010]
Localisation in Vitis vinifera: cytoplasm (mainly) [Wang 2010]; subcellular localization of ANS in different Cabernet Sauvignon samples, overview [Wang 2010]; nucleus (in the mesocarp vascular bundle and leaf bud cells) [Wang 2010]
Source tissue in Vitis vinifera: berry (primarily distributed in the exocarp, mesocarp, and seed of the fruit, developmentally dependent expression in skin and flesh) [Wang 2010]; leaf (primarily distributed in palisade and spongy tissues of the leaves) [Wang 2010]; leaf bud (primarily distributed in the growth point and leaf primordium of the leaf buds) [Wang 2010]; expression and tissue localization of ANS in different Cabernet Sauvignon samples, overview [Wang 2010]; petiole [Wang 2010]; stem (primarily distributed in the primary phloem and pith ray in the stems) [Wang 2010]
Names used in Vitis vinifera: ANS [Wang 2010]; anthocyanidin synthase [Wang 2010]

Protein in Ficus carica: cv. Brown Turkey [Cao 2016]
Function in Ficus carica: metabolism (anthocyanidin synthase is the key enzyme in anthocyanin biosynthesis) [Cao 2016]
Expression in Ficus carica: down-regulated (FcANS1 expression is responsive to light, as bagging the syconia reduced FcANS1 expression and anthocyanin content in bothfig skin and female flowers compared to natural light conditions) [Cao 2016]; up-regulated (FcANS1 expression is significantly upregulated during syconia maturation. Transcript expression of FcANS1 in the fruit peel and female flowers differs between the bagging treatment and the natural lighting controls. FcANS1 transcripts are more abundant in the control samples) [Cao 2016]
Source tissue in Ficus carica: apical bud [Cao 2016]; exocarp [Cao 2016]; flower [Cao 2016]; leaf (young leaves) [Cao 2016]; no expression in the mature stems, laminas or petioles [Cao 2016]; root tip [Cao 2016]; stem (expression in young stem, no expression in mature stem) [Cao 2016]
Names used in Ficus carica: anthocyanidin synthase 1 [Cao 2016]; FcANS1 [Cao 2016]

Protein in Perilla frutescens: studied in [Saito 1999, Nakajima 2001, Turnbull 2000]
Reaction and mechanism in Perilla frutescens: a (2R,3S,4S)-leucoanthocyanidin + 2-oxoglutarate + O2 = an anthocyanidin + succinate + CO2 + 2 H2O (mechanism) [Saito 1999]
Substrates and products in Perilla frutescens: (2R,3S,4S)-leucoanthocyanidin + 2-oxoglutarate + O2 <=> anthocyanidin + succinate + CO2 + 2 H2O [Saito 1999]; leucocyanidin + 2-oxoglutarate + O2 => cis-dihydroquercetin + trans-dihydroquercetin + succinate + CO2 [Saito 1999]; leucocyanidin + 2-oxoglutarate + O2 => cis-dihydroquercetin + trans-dihydroquercetin + succinate + CO2 (using (2R,3S,4R)-leucocyanidin or (2R,3S,4R)-leucopelargonidin as substrates) [Nakajima 2001]; leucocyanidin + 2-oxoglutarate + O2 => cis-dihydroquercetin + trans-dihydroquercetin + succinate + CO2 (more detail to stereochemistry) [Turnbull 2000]
Activators (+) in Perilla frutescens: 2-oxoglutarate [Saito 1999, Nakajima 2001]
KM in Perilla frutescens: 0.038 mM for (2R,3S,4R)-leucocyanidin [Saito 1999]; 0.059 mM for 2-oxoglutarate [Saito 1999]
Source tissue in Perilla frutescens: whole plant (perilla, red or green) [Saito 1999]
Cloning in Perilla frutescens: overexpression in Escherichia coli [Saito 1999, Nakajima 2001]
Purification in Perilla frutescens: of recombinant enzyme [Saito 1999]

Protein in Rhododendron x pulchrum: RpANS (A9ZMJ5) [Nakatsuka 2008]
Function in Rhododendron x pulchrum: metabolism (part of flavonoid biosynthetic pathway) [Nakatsuka 2008]
Expression in Rhododendron x pulchrum: down-regulated (decrease at stage of flowering) [Nakatsuka 2008]
Source tissue in Rhododendron x pulchrum: leaf (low amount) [Nakatsuka 2008]; petal [Nakatsuka 2008]; sepal [Nakatsuka 2008]; stamen [Nakatsuka 2008]
Cloning in Rhododendron x pulchrum: expression in Escherichia coli JM109 [Nakatsuka 2008]
Names used in Rhododendron x pulchrum: ANS [Nakatsuka 2008]; anthocyanidin synthase [Nakatsuka 2008]

Protein in Malus hybrid cultivar: A0A0K0PXP9, ANS (C3UZH3) (A0A0K0PXP9: isoform ANS2; ANS (C3UZH3): isoform ANS1) [Zhang 2015]
Function in Malus hybrid cultivar: metabolism (the enzyme plays a pivotal role in anthocyanin biosynthesis. It is responsible for anthocyanin accumulation during petal coloration in different crabapple cultivars) [Zhang 2015]; physiological function (the expression of ANS genes ANS1 and ANS2 in three cultivars with dark red (Royalty) and white (Flame) petals, as well as another (Radiant) whose petals have an intermediate pink color, correlates with the variation of anthocyanin accumulation during different petal developmental stages. Transgenic tobacco plants constitutively overexpressing ANS1 shows elevated anthocyanin accumulation and a deeper red coloration in their petals than those from untransformed control lines) [Zhang 2015]; physiological function (the expression of ANS genes ANS1 and ANS2 in three cultivars with dark red and white petals, as well as another whose petals have an intermediate pink color, correlates with the variation of anthocyanin accumulation during different petal developmental stages) [Zhang 2015]
Expression in Malus hybrid cultivar: transcript abundance of ANS correlates closely with petal pigmentation levels, and variation in the expression levels of ANS is a key determinant of differences in organ color between crabapple cultivars [Zhang 2015]
Source tissue in Malus hybrid cultivar: petal [Zhang 2015]
Names used in Malus hybrid cultivar: ANS-1 [Zhang 2015]; ANS-2 [Zhang 2015]; McANS-1 [Zhang 2015]; McANS-2 [Zhang 2015]

Protein in Medicago truncatula: MTR_5g011250 (A8RRU3) [Pang 2007]
Substrates and products in Medicago truncatula: dihydroquercetin + 2-oxoglutarate + O2 -> quercetin + succinate + CO2 [Pang 2007]; leucocyanidin + 2-oxoglutarate + O2 + H+ -> cyanidin + succinate + CO2 + 2 H2O [Pang 2007]
Source tissue in Medicago truncatula: seed (levels of transcripts encoding anthocyanidin synthase, dihydroflavonol reductase and anthocyanidin reductase parallel the accumulation of proanthocyanidins in developing seeds) [Pang 2007]
Variants in Medicago truncatula: down-regulation by antisense-RNA results in reduced anthocyanin and proanthocyanin levels, but has no impact on flavonol levels [Pang 2007]
Subunits in Medicago truncatula: x * 40000, calculated [Pang 2007]
Molecular weight in Medicago truncatula: 40000 Da (x * 40000, calculated) [Pang 2007]
pI in Medicago truncatula: 5.9 (calculated) [Pang 2007]

Protein in Spinacia oleracea: ans (Q2V2G4) [Sahay 2010]; ans (A8C8M0) [Shimada 2005]
Substrates and products in Spinacia oleracea: trans-leucocyanidin + 2-oxoglutarate + O2 -> cyanidin + succinate + CO2 + 2 H2O [Shimada 2005]
Source tissue in Spinacia oleracea: dihydroflavonol 4-reductase and ANS are not expressed in most tissues and organs, except seeds [Shimada 2005]; seed [Shimada 2005]
Crystal structure in Spinacia oleracea: molecular modeling of structure [Sahay 2010]
Cloning in Spinacia oleracea: expression in Escherichia coli [Shimada 2005]
Names used in Spinacia oleracea: ANS [Sahay 2010]

Protein in Petunia x hybrida: studied in [Nakajima 2001]
Substrates and products in Petunia x hybrida: leucocyanidin + 2-oxoglutarate + O2 => cis-dihydroquercetin + trans-dihydroquercetin + succinate + CO2 (using (2R,3S,4R)-leucocyanidin or (2R,3S,4R)-leucopelargonidin as substrates) [Nakajima 2001]
Metals and ions in Petunia x hybrida: Fe2+ (dependent on) [Nakajima 2001]
Activators (+) in Petunia x hybrida: 2-oxoglutarate [Nakajima 2001]; ascorbate [Nakajima 2001]
Cloning in Petunia x hybrida: overexpression in Escherichia coli [Nakajima 2001]
Purification in Petunia x hybrida: of recombinant enzyme [Nakajima 2001]

Protein in Zea mays: maize [Nakajima 2001]
Substrates and products in Zea mays: leucocyanidin + 2-oxoglutarate + O2 => cis-dihydroquercetin + trans-dihydroquercetin + succinate + CO2 (using (2R,3S,4R)-leucocyanidin or (2R,3S,4R)-leucopelargonidin as substrates) [Nakajima 2001]
Metals and ions in Zea mays: Fe2+ (dependent on) [Nakajima 2001]
Activators (+) in Zea mays: 2-oxoglutarate [Nakajima 2001]; ascorbate [Nakajima 2001]
Cloning in Zea mays: overexpression in Escherichia coli [Nakajima 2001]
Purification in Zea mays: of recombinant enzyme [Nakajima 2001]

Protein in Oryza sativa: ANS1 (Q93VC3) (overexpression in rice mutant Nootripathu, which accumulates proanthocyanidins exclusively in pericarp) [Reddy 2007]
Substrates and products in Oryza sativa: dihydroquercetin + 2-oxoglutarate + O2 -> quercetin + succinate + CO2 [Reddy 2007]
Metals and ions in Oryza sativa: Iron (Fe2+ is required) [Reddy 2007]
Variants in Oryza sativa: expression in maize a2 mutant results in production of anthocyanins in the aleurione. Transgenic rice mutant Nootripathu plants which accumulate proanthocyanidins exclusively in pericarp, channel the proanthocyanidin precursors to the production of anthocyanidin upon overexpression of enzyme. Transgenic rice plants show an increased accumulation of a mixture of flavonoids and anthocyanins with concomitant decrease in proanthocyanidins [Reddy 2007]
Subunits in Oryza sativa: x * 41000, SDS-PAGE [Reddy 2007]
Molecular weight in Oryza sativa: 41000 Da (x * 41000, SDS-PAGE) [Reddy 2007]
Cloning in Oryza sativa: expression in Escherichia coli, overexpression in rice mutant Nootripathu, which accumulates proanthocyanidins exclusively in pericarp [Reddy 2007]

Protein in Saussurea medusa: ANS (Q6QD85) [Cheng 2007]
Source tissue in Saussurea medusa: callus [Cheng 2007]; abundant expression in the red cell line, weak expression in the yellow cell line. No expression in root [Cheng 2007]; seedling (abundant expression) [Cheng 2007]
Subunits in Saussurea medusa: x * 40300, calculated [Cheng 2007]
Molecular weight in Saussurea medusa: 40300 Da (x * 40300, calculated) [Cheng 2007]
pI in Saussurea medusa: 6.2 (calculated) [Cheng 2007]

Protein in Malus domestica: studied in [Li 2007]; ANS (P51091) (shoot cultures from TNR 31-35 (hybrid of Malus sieversii var. sieversii f. niedzwetzkyana)) [Szankowski 2009]
Source tissue in Malus domestica: leaf [Szankowski 2009]
Variants in Malus domestica: expression of maize leaf colour regulatory gene Lc results in increased mRNA levels for phenylalanine ammonia-lyase, chalcone synthase, flavanone 3beta-hydroxylase, dihydroxavonol 4-reductase, leucoanthocyanidin reductases, anthocyanidin synthase and anthocyanidin reductase. In leaf tissue of transgenic lines, increased levels are detected of the anthocyanin idaein, the flavan 3-ol epicatechin, and especially the isomeric catechin, and some distinct dimeric proanthocyanidins [Li 2007]; shift in polyphenol profile and sublethal phenotype caused by silencing the enzyme, comparison to 4 transgenic plants of different lines [Szankowski 2009]
Names used in Malus domestica: anthocyanidin synthase [Szankowski 2009]; MdANS [Szankowski 2009]

Protein in Allium cepa: ANS (A2ICD1) [Kim 2016]; A6MJM9 [Kim 2004]
Function in Allium cepa: malfunction two inactive alleles are reported: a mutant anthocyanidin synthase allele containing a 4-bp insertion at the end of exon1 is identified from yellow bulbs of the F2 population in which the DFR-A (dihydroflavonol 4-reductase) genotype is homozygous for an active allele. The 4-bp insertion causes a frame-shift mutation and results in creation of a premature stop codon at the start of exon2. This mutant anthocyanidin synthase allele is designated ANSPS allele. RT-PCR results show that transcripts of the ANSPS allele are almost undetectable in yellow F2 bulbs, implying the involvement of nonsense-mediated mRNA decay. Another inactive anthocyanidin synthase allele is identified from the light-red F1 populations showing complementation between DFR-A (dihydroflavonol 4-reductase) and anthocyanidin synthase genes. A critical amino acid change of the strictly conserved serine residue into leucine is found in this mutant allele designated ANSS188L [Kim 2016]
Expression in Allium cepa: reduced transcription of the ANS gene caused by mutations in a cis-acting element is likely to result in the pink trait in onions [Kim 2004]
Variants in Allium cepa: G229R inactive mutant enzyme [Kim 2016]; S188L inactive mutant enzyme [Kim 2016]
Names used in Allium cepa: ANS [Kim 2004]

Protein in Solanum melongena: A0A140D2R7 [Chawla 2017]
Expression in Solanum melongena: down-regulated (activity of anthocyanidin synthase in leaves of all genotypes and fruits of green and white colour progressively decreases from 7 to 21 days after anthesis) [Chawla 2017]; up-regulated (a progressive increase in activity of anthocyanidin synthase is observed in purple fruits from 7 to 21 days after anthesis) [Chawla 2017]
Source tissue in Solanum melongena: fruit (genotype SR-305 shows highest activity at 21 days after anthesis) [Chawla 2017]; fruit (analysis of activity in 14 genotypes. The activity of ANS in leaves of all genotypes and fruits of green and white colour progressively decreases from 7 to 21 days after anthesis while a progressive increase was observed in purple fruits during the same period) [Chawla 2017]; leaf (genotype BL-204 shows highest activity in leaves at 7 day after anthesis) [Chawla 2017]; leaf (analysis of activity in 14 genotypes. The activity of ANS in leaves of all genotypes and fruits of green and white colour progressively decreases from 7 to 21 days after anthesis while a progressive increase was observed in purple fruits during the same period) [Chawla 2017]

Protein in Reaumuria trigyna: A0A0K2SF19 [Zhang 2016]
Function in Reaumuria trigyna: metabolism (Reaumuria trigyna leucoanthocyanidin dioxygenase is one of three dioxygenases in the flavonoid pathway that catalyzes the formation of anthocyanidins from leucoanthocyanidins. It is involved in enhancing plant response to NaCl stress) [Zhang 2016]
Expression in Reaumuria trigyna: up-regulated (expression is strongly increased under salt stress) [Zhang 2016]
Source tissue in Reaumuria trigyna: root [Zhang 2016]
Cloning in Reaumuria trigyna: the full-length cDNA of Reaumuria trigyna leucoanthocyanidin dioxygenase (RtLDOX) is cloned into the expression vector pET32a and expressed in Escherichia coli Rosetta (DE3). The RtLDOX recombinant protein is able to replace flavanone-3-hydroxylase (EC 1.14.11.9), another dioxygenase in the flavonoid pathway, to convert naringenin to dihydrokaempferol in vitro. the enzyme can complement the Arabidopsis LDOX mutant transparent testa11 (tt11-11), which has reduced proanthocyanin and anthocyanin levels in seeds, to accumulate these two compounds [Zhang 2016]
Names used in Reaumuria trigyna: leucoanthocyanidin dioxygenase [Zhang 2016]; RtLDOX [Zhang 2016]

Protein in Gerbera hybrid cultivar: ans (Q52MZ9) [Wellmann 2006]
Substrates and products in Gerbera hybrid cultivar: (+)-catechin + 2-oxoglutarate + O2 -> cyanidin + succinate + CO2 + 2 H2O [Wellmann 2006]; product formation is essentially dependent on the presence of ferrous ions and 2-oxoglutarate. No substrates: ent(-)-catechin (2S,3R-trans-catechin), (-)-epicatechin, ent(+)-epicatechin (2S,3S-cis-epicatechin) and (-)-gallocatechin [Wellmann 2006]
Metals and ions in Gerbera hybrid cultivar: Fe2+ (presence of ferrous iron is required) [Wellmann 2006]
Activators (+) in Gerbera hybrid cultivar: ascorbate (maximal activity requires the addition of 0.3 mM ascorbate) [Wellmann 2006]
KM in Gerbera hybrid cultivar: 0.175 mM for (+)-catechin (pH 6.0, 37°C) [Wellmann 2006]
Cloning in Gerbera hybrid cultivar: expression in Saccharomyces cerevisiae [Wellmann 2006]

Protein in Ribes nigrum: A0A075BHH6 [Li 2015]
Function in Ribes nigrum: metabolism (the enzyme catalyzes the penultimate step in anthocyanin biosynthesis, from leucoanthocyanidins to anthocyanidins, the first colored compound in the anthocyanin pathway) [Li 2015]
Expression in Ribes nigrum: up-regulated (the expression of RnANS1 (Ribes nigrum anthocyanidin synthase 1) is upregulated during fruit maturation, and correlated with the accumulation of anthocyanins and soluble carbohydrates in the fruit) [Li 2015]
Source tissue in Ribes nigrum: exocarp [Li 2015]; fruit [Li 2015]
Cloning in Ribes nigrum: a full-length, 1427-bp long cDNA named RnANS1 (Ribes nigrum anthocyanidin synthase 1), which is homologous to the anthocyanidin synthase gene, is cloned from blackcurrant using a homologous cloning strategy. RnANS1 is highly homologous to other plant ANS genes at both the nucleotide and amino acid sequence levels. The deduced protein contains domains conserved in the 2-oxoglutarate and Fe(II)-dependent oxygenase, and is phylogenetically closely related to Paeonia suffruticosa and Paeonia lactiflora [Li 2015]

References:
[Wilmouth 2002] Wilmouth, R.C.; Turnbull, J.J.; Welford, R.W.D.; Clifton, I.J.; Prescott, A.G.; Schofield, C.J. Structure and mechanism of anthocyanidin synthase from Arabidopsis thaliana (2002), Structure, 10, 93-103.
[Saito 1999] Saito, K.; Kobayashi, M.; Gong, Z.; Tanaka, Y.; Yamazaki, M. Direct evidence for anthocyanidin synthase as a 2-oxoglutarate-dependent oxygenase: molecular cloning and functional expression of cDNA from a red forma of Perilla frutescens (1999), Plant J., 17, 181-189.
[Nakajima 2001] Nakajima, J.I.; Tanaka, Y.; Yamazaki, M.; Saito, K. Reaction mechanism from leucoanthocyanidin to anthocyanidin 3-glucoside, a key reaction for coloring in anthocyanin biosynthesis (2001), J. Biol. Chem., 276, 25797-25803.
[Turnbull 2001] Turnbull, J.J.; Prescott, A.G.; Schofield, C.J.; Wilmouth, R.C. Purification, crystallization and preliminary x-ray diffraction of anthocyanidin synthase from Arabidopsis thaliana (2001), Acta Crystallogr. Sect. D, 57, 425-427.
[Turnbull 2000] Turnbull, J.J.; Sobey, W.J.; Aplin, R.T.; Hassan, A.; Schofield, C.J.; Firmin, J.L.; Prescott, A.G. Are anthocyanidins the immediate products of anthocyanidin synthase? (2000), Chem. Commun. (Camb.), 2000, 2473-2474.
[Turnbull 2004] Turnbull, J.J.; Nakajima, J.; Welford, R.W.; Yamazaki, M.; Saito, K.; Schofield, C.J. Mechanistic studies on three 2-oxoglutarate-dependent oxygenases of flavonoid biosynthesis: anthocyanidin synthase, flavonol synthase, and flavanone 3beta-hydroxylase (2004), J. Biol. Chem., 279, 1206-1216.
[Turnbull 2003] Turnbull, J.J.; Nagle, M.J.; Seibel, J.F.; Welford, R.W.; Grant, G.H.; Schofield, C.J. The C-4 stereochemistry of leucocyanidin substrates for anthocyanidin synthase affects product selectivity (2003), Bioorg. Med. Chem. Lett., 13, 3853-3857.
[Reddy 2007] Reddy, A.M.; Reddy, V.S.; Scheffler, B.E.; Wienand, U.; Reddy, A.R. Novel transgenic rice overexpressing anthocyanidin synthase accumulates a mixture of flavonoids leading to an increased antioxidant potential (2007), Metab. Eng., 9, 95-111.
[Cheng 2007] Cheng, L.; Xu, Y.; Grotewold, E.; Jin, Z.; Wu, F.; Fu, C.; Zhao, D. Characterization of anthocyanidin synthase (ANS) gene and anthocyanidin in rare medicinal plant-Saussurea medusa (2007), Plant Cell Tissue Organ Cult., 89, 63-73.
[Pang 2007] Pang, Y.; Peel, G.J.; Wright, E.; Wang, Z.; Dixon, R.A. Early steps in proanthocyanidin biosynthesis in the model legume Medicago truncatula (2007), Plant Physiol., 145, 601-615.
[Li 2007] Li, H.; Flachowsky, H.; Fischer, T.C.; Hanke, M.V.; Forkmann, G.; Treutter, D.; Schwab, W.; Hoffmann, T.; Szankowski, I. Maize Lc transcription factor enhances biosynthesis of anthocyanins, distinct proanthocyanidins and phenylpropanoids in apple (Malus domestica Borkh.) (2007), Planta, 226, 1243-1254.
[Preuss 2009] Preuss, A.; Stracke, R.; Weisshaar, B.; Hillebrecht, A.; Matern, U.; Martens, S. Arabidopsis thaliana expresses a second functional flavonol synthase (2009), FEBS Lett., 583, 1981-1986.
[Xu 2008] Xu, F.; Cheng, H.; Cai, R.; Li, L.L.; Chang, J.; Zhu, J.; Zhang, F.X.; Chen, L.J.; Wang, Y.; Cheng, S.H.; Cheng, S.Y. Molecular cloning and function analysis of an anthocyanidin synthase gene from Ginkgo biloba, and its expression in abiotic stress responses (2008), Mol. Cells, 26, 536-547.
[Zhou 2009] Zhou, W.; Huang, C.; Gong, Y.; Feng, Q.; Gao, F. Molecular cloning and expression analysis of an ANS gene encoding anthocyanidin synthase from purple-fleshed sweet potato [Ipomoea batatas (L.) Lam] (2009), Plant Mol. Biol. Rep., 28, 112-121.
[Stracke 2009] Stracke, R.; De Vos, R.C.; Bartelniewoehner, L.; Ishihara, H.; Sagasser, M.; Martens, S.; Weisshaar, B. Metabolomic and genetic analyses of flavonol synthesis in Arabidopsis thaliana support the in vivo involvement of leucoanthocyanidin dioxygenase (2009), Planta, 229, 427-445.
[Szankowski 2009] Szankowski, I.; Flachowsky, H.; Li, H.; Halbwirth, H.; Treutter, D.; Regos, I.; Hanke, M.V.; Stich, K.; Fischer, T.C. Shift in polyphenol profile and sublethal phenotype caused by silencing of anthocyanidin synthase in apple (Malus sp.) (2009), Planta, 229, 681-692.
[Nakatsuka 2008] Nakatsuka, A.; Mizuta, D.; Kii, Y.; Miyajima, I.; Kobayashi, N. Isolation and expression analysis of flavonoid biosynthesis genes in evergreen azalea (2008), Sci. Hortic., 118, 314-320.
[Wang 2010] Wang, H.; Wang, W.; Li, H.; Zhang, P.; Zhan, J.; Huang, W. Expression and tissue and subcellular localization of anthocyanidin synthase (ANS) in grapevine (2010), Protoplasma, 248, 267-279.
[Zhang 2015] Zhang, J.; Han, Z.; Tian, J.; Zhang, X.; Song, T.; Yao, Y. The expression level of anthocyanidin synthase determines the anthocyanin content of crabapple (Malus sp.) petals (2015), Acta Physiol. Plant., 37, 109 .
[Kim 2016] Kim, E.; Kim, C.; Kim, S. Identification of two novel mutant ANS alleles responsible for inactivation of anthocyanidin synthase and failure of anthocyanin production in onion (Allium cepa L.) (2016), Euphytica, 212, 427-437 .
[Li 2015] Li, X.G.; Wang, J.; Yu, Z.Y. Cloning of an anthocyanidin synthase gene homolog from blackcurrant (Ribes nigrum L.) and its expression at different fruit stages (2015), Genet. Mol. Res., 14, 2726-2734 .
[Chawla 2017] Chawla, N.; Kumari, A.; Dhatt, A.; Chawla, R. Anthocyanidin synthase in leaves and fruits of brinjal (Solanum melongena L.) (2017), Indian J. Agric. Biochem., 30, 105-106 .
[Zhang 2016] Zhang, H.; Du, C.; Wang, Y.; Wang, J.; Zheng, L.; Wang, Y. The Reaumuria trigyna leucoanthocyanidin dioxygenase (RtLDOX) gene complements anthocyanidin synthesis and increases the salt tolerance potential of a transgenic Arabidopsis LDOX mutant (2016), Plant Physiol. Biochem., 106, 278-287 .
[Cao 2016] Cao, L.; Xu, X.; Chen, S.; Ma, H. Cloning and expression analysis of Ficus carica anthocyanidin synthase 1 gene (2016), Sci. Hortic., 211, 369-375 .
[Sahay 2010] Sahay, A.; Shakya, M. Structure prediction of dihydroflavonol 4-reductase and anthocyanidin synthase from spinach (2010), Bioinformation, 5, 259-263 .
[Wellmann 2006] Wellmann, F.; Griesser, M.; Schwab, W.; Martens, S.; Eisenreich, W.; Matern, U.; Lukacin, R. Anthocyanidin synthase from Gerbera hybrida catalyzes the conversion of (+)-catechin to cyanidin and a novel procyanidin (2006), FEBS Lett., 580, 1642-1648 .
[Kim 2004] Kim, S.; Binzel, M.L.; Yoo, K.S.; Park, S.; Pike, L.M. Pink (P), a new locus responsible for a pink trait in onions (Allium cepa) resulting from natural mutations of anthocyanidin synthase (2004), Mol. Genet. Genomics, 272, 18-27 .
[Welford 2005] Welford, R.W.; Clifton, I.J.; Turnbull, J.J.; Wilson, S.C.; Schofield, C.J. Structural and mechanistic studies on anthocyanidin synthase catalysed oxidation of flavanone substrates the effect of C-2 stereochemistry on product selectivity and mechanism (2005), Org. Biomol. Chem., 3, 3117-3126 .
[Shimada 2005] Shimada, S.; Inoue, Y.T.; Sakuta, M. Anthocyanidin synthase in non-anthocyanin-producing Caryophyllales species (2005), Plant J., 44, 950-959 .